Organism: Homo sapiens
Assembly: Heterodimer

Components:
1. U2AF2 (Splicing factor U2AF 65 kDa subunit, UniProt P26368), 1 copy
2. SF1 (Splicing factor 1, UniProt Q15637), 1 copy

PDB structures: 4fxw, 2m0g, 1opi, 1o0p
Evidence: physical interaction evidence used in manual assertion (ECO:0000353); intact:EBI-11300976
References: PMID 23273425, PMID 17024186

Complex: SF1-U2AF65 splicing factor complex
Complex Portal accession: CPX-1074

Spliceosome complexes that recognizes consensus sequences at the 3-prime splice sites of pre-mRNAs. Once bound to the pre-mRNA, U2AF2 recruits the U2 small nuclear ribonucleoprotein particle (snRNP) to the assembling spliceosome. Phosphorylation of SF1 by UHMK1 (Q8TAS1) enhances SF1-U2AF2 interactions and promotes assembly of the ternary complex of SF1, U2AF2, and the 3-prime splice site.

Properties: Buried solvent-accessible surface area 2200 A2.

Gene Ontology: U2AF (GO:0089701); spliceosomal complex (GO:0005681); mRNA splicing, via spliceosome (GO:0000398); pre-mRNA 3'-splice site binding (GO:0030628); nucleus (GO:0005634)